Curated chemical-gene interactions, Comparative Toxicogenomics Database
Organism: organism not stated

The compound results in increased activity of protein:
- HSD11B1 (PMID 19696010)

Interactions in context:
- CBR1 protein results in increased metabolism of the compound (PMID 23247010)
- HPGD protein results in increased degradation of the compound (PMID 11352223, 14736730)
- PTGS2 protein results in increased abundance of the compound (PMID 11118808)
- [PTGS2 protein results in increased abundance of the compound] which results in increased abundance of Superoxides (PMID 11118808)
- PTGS2 protein results in increased chemical synthesis of the compound (PMID 22430074)

Compound: Prostaglandins (MeSH D011453)
